A KEGG ortholog group

Diseases:
Deafness, autosomal recessive (H00605)

Functional classification:
KEGG Orthology (KO) > Brite Hierarchies > Protein families: signaling and cellular processes > Transporters
Transporters > Major facilitator superfamily (MFS) > Lipid transporters > Sphingosine-1-phosphate transporter (Spinster) family

Name of this ortholog: MFS transporter, Spinster family, sphingosine-1-phosphate transporter
KEGG ortholog K23677
Symbol: SPNS

Genes in model organisms:
Homo sapiens (human): SPNS2, SPNS3, SPNS1
Mus musculus (house mouse): Spns2, Spns1, Spns3
Drosophila melanogaster (fruit fly): spin
Caenorhabditis elegans (nematode): spin-1, spin-2, spin-3, spin-4
Arabidopsis thaliana (thale cress): AT2G22730, AT5G65687
Rattus norvegicus (rat): Spns2, Spns1, Spns3
Danio rerio (zebrafish): spns2, spns3, spns1

Cross-references:
GO: 0046624
TC: 2.A.1.49

References:
Kawahara A et al. The sphingolipid transporter spns2 functions in migration of zebrafish myocardial precursors. Science 323:524-7 (2009) doi:10.1126/science.1167449
